Pathway: glycolysis
Organism: Bombyx mori (Silk moth)

Class: Carbohydrate degradation

Sub-pathway: D-glyceraldehyde 3-phosphate from glycerone phosphate
Step 1 of 1: Triosephosphate isomerase, gene Tpi, UniProt P82204, EC 5.3.1.1
  D-glyceraldehyde 3-phosphate = dihydroxyacetone phosphate [RHEA:18585]
